Caption: . MAPK pathway activation in response to BRAF mutation.
Paper: BRAF vs RAS oncogenes: are mutations of the same pathway equal? differential signalling and therapeutic implications. Eftychia Oikonomou, et al. Oncotarget. 2014 Dec;5(23):11752-11777. PMC4322985, F4
Pathway figure: BRAF vs RAS oncogenes: are mutations of the same pathway equal? differential signalling and therapeutic implications
